SCAMP2
Organism: Homo sapiens
Identifier: O15127
Protein name: Secretory carrier-associated membrane protein 2

Regulation collected from pathway and interaction resources:
1. Binding partners, no direction known: ARIH2 [HPRD, SPIKE; PMID 16169070]; SCAMP1 [BioGRID, HINT, HPRD, SPIKE; PMID 9224770, 35271311, 16713569]; SLC9A7 [HPRD, IntAct; PMID 15840657]; SNAP23 [HPRD, SPIKE; PMID 12124380, 16189514]; ST3GAL3 [HPRD, SPIKE; PMID 16169070]

Intercellular roles and location: intracellular, transmembrane